Type: protein
Organism: Homo sapiens

Curated causal relations that act on it:
1. CHEK2 (Serine/threonine-protein kinase Chk2) up-regulates the activity of [this protein] by phosphorylation at Thr288 (VPFYPGItLQAWQQG).
  Evidence (PMID 24798733; Homo sapiens): Chk2 phosphorylates Mps1-T288 after DNA damage. In the present study, we show that Chk2 stabilizes Mps1 protein and phosphorylates Aurora B-B-serine 331 to prevent mitotic exit in vertebrate cells when the majority of kinetochores are unattached.

Regulated entity: MPEG1
Identifier: Q2M385
Protein name: Macrophage-expressed gene 1 protein